Curated chemical-gene interactions, Comparative Toxicogenomics Database
Organism: Rattus norvegicus

Effects on cell and tissue processes:
- the compound results in increased glycogen catabolic process, in Hepatocytes (PMID 14577594)

Compound: 3-(3-cyclopentyloxy-4-methoxybenzyl)-6-ethylamino-8-isopropyl-3H-purine (MeSH C465284)
